# E9Q468
Organism: Mus musculus

Ligands in cell-cell communication lists:
1. Npff (Pro-FMRFamide-related neuropeptide FF): listed by OmniPath ligrecextra; stimulation; PMID 11024015, 12242085, 12421602, 17011599
2. Npvf (Pro-FMRFamide-related neuropeptide VF): listed by OmniPath ligrecextra; stimulation; PMID 17337079, 12242085, 11024015, 29106375, 11481330, 12421602